2,4-Dinitrophenol
Homo sapiens, Comparative Toxicogenomics Database, MeSH D019297

2,4-Dinitrophenol results in increased expression of mRNA alternative form:
- APAF1, SMN1 (PMID 17064354)

Interactions in context:
- 2,4-Dinitrophenol inhibits the reaction [Tetrachlorodibenzodioxin results in increased activity of CYP1A1 protein] (PMID 18493746)
- 2,4-Dinitrophenol inhibits the reaction [Tetrachlorodibenzodioxin results in increased activity of CYP1A2 protein] (PMID 18493746)
- 2,4-Dinitrophenol inhibits the reaction [GNRHR protein results in increased transport of deslorelin] (PMID 15212170)
- 2,4-Dinitrophenol inhibits the reaction [SLC16A1 protein results in increased uptake of Lactic Acid] (PMID 15804185)
- 2,4-Dinitrophenol inhibits the reaction [SLC5A6 protein results in increased transport of Biotin] (PMID 15561972)

Effects on cell and tissue processes:
- 2,4-Dinitrophenol results in decreased benzoate transport, in Caco-2 Cells (PMID 8140053)
- [2,4-Dinitrophenol results in decreased benzoate transport] which results in decreased transepithelial transport, in Caco-2 Cells (PMID 8140053)
- 2,4-Dinitrophenol results in increased cell death, in Neurons, Cell Line, Tumor (PMID 23868305)
- 2,4-Dinitrophenol results in decreased cell population proliferation, in Neuroglia, Cell Line, Tumor (PMID 19625624)
- 2,4-Dinitrophenol results in decreased energy homeostasis, in Colon, Epithelial Cells, Cell Line, Tumor (PMID 28450277)
- 2,4-Dinitrophenol results in decreased energy homeostasis, in HT29 Cells (PMID 28450277)
- 2,4-Dinitrophenol results in increased entry of bacterium into host cell, in Colon, Epithelial Cells, Cell Line, Tumor (PMID 28450277)
- 2,4-Dinitrophenol results in increased entry of bacterium into host cell, in HT29 Cells (PMID 28450277)
- MitoTEMPO inhibits the reaction [2,4-Dinitrophenol results in increased entry of bacterium into host cell], in Colon, Epithelial Cells, Cell Line, Tumor (PMID 28450277)
- NOD2 protein inhibits the reaction [2,4-Dinitrophenol results in increased entry of bacterium into host cell], in Colon, Epithelial Cells, Cell Line, Tumor (PMID 28450277)
- U 0126 inhibits the reaction [2,4-Dinitrophenol results in increased entry of bacterium into host cell], in Colon, Epithelial Cells, Cell Line, Tumor (PMID 28450277)
- 2,4-Dinitrophenol affects folic acid transport, in Retina, Cell Line, Tumor (PMID 18207340)
- [2,4-Dinitrophenol affects folic acid transport] which results in decreased uptake of Folic Acid, in Retina, Cell Line, Tumor (PMID 18207340)
- 2,4-Dinitrophenol results in increased positive regulation of autophagy, in Colon, Epithelial Cells, Cell Line, Tumor (PMID 28450277)
- NOD2 protein promotes the reaction [2,4-Dinitrophenol results in increased positive regulation of autophagy], in Colon, Epithelial Cells, Cell Line, Tumor (PMID 28450277)
- Sirolimus inhibits the reaction [2,4-Dinitrophenol results in increased positive regulation of autophagy], in Colon, Epithelial Cells, Cell Line, Tumor (PMID 28450277)
- [2,4-Dinitrophenol results in increased response to symbiotic bacterium] which results in increased positive regulation of ERK1 and ERK2 cascade, in Colon, Epithelial Cells, Cell Line, Tumor (PMID 28450277)
- MitoTEMPO inhibits the reaction [[2,4-Dinitrophenol results in increased response to symbiotic bacterium] which results in increased positive regulation of ERK1 and ERK2 cascade], in Colon, Epithelial Cells, Cell Line, Tumor (PMID 28450277)
- U 0126 inhibits the reaction [[2,4-Dinitrophenol results in increased response to symbiotic bacterium] which results in increased positive regulation of ERK1 and ERK2 cascade], in Colon, Epithelial Cells, Cell Line, Tumor (PMID 28450277)
- 2,4-Dinitrophenol results in increased positive regulation of phagocytosis, in Colon, Epithelial Cells, Cell Line, Tumor (PMID 28450277)
- U 0126 inhibits the reaction [2,4-Dinitrophenol results in increased positive regulation of phagocytosis], in Colon, Epithelial Cells, Cell Line, Tumor (PMID 28450277)
- 2,4-Dinitrophenol results in increased positive regulation of reactive oxygen species biosynthetic process, in Colon, Epithelial Cells, Cell Line, Tumor (PMID 28450277)
- [2,4-Dinitrophenol results in increased response to symbiotic bacterium] which results in increased positive regulation of reactive oxygen species biosynthetic process, in Colon, Epithelial Cells, Cell Line, Tumor (PMID 28450277)
- MitoTEMPO inhibits the reaction [[2,4-Dinitrophenol results in increased response to symbiotic bacterium] which results in increased positive regulation of reactive oxygen species biosynthetic process], in Colon, Epithelial Cells, Cell Line, Tumor (PMID 28450277)
- NOD2 protein inhibits the reaction [2,4-Dinitrophenol results in increased positive regulation of reactive oxygen species biosynthetic process], in Colon, Epithelial Cells, Cell Line, Tumor (PMID 28450277)
- 2,4-Dinitrophenol affects regulation of mitochondrial membrane potential, in HeLa Cells, Mitochondria (PMID 33422634)
- 2,4-Dinitrophenol results in increased response to symbiotic bacterium, in Colon, Epithelial Cells, Cell Line, Tumor (PMID 28450277)
- 2,4-Dinitrophenol results in increased response to symbiotic bacterium, in HT29 Cells (PMID 28450277)
- [2,4-Dinitrophenol results in increased response to symbiotic bacterium] which results in increased expression of NOD2 mRNA, in Colon, Epithelial Cells, Cell Line, Tumor (PMID 28450277)
- [2,4-Dinitrophenol results in increased response to symbiotic bacterium] which results in increased expression of NOD2 protein, in Colon, Epithelial Cells, Cell Line, Tumor (PMID 28450277)
- 2,4-Dinitrophenol results in increased transepithelial migration of symbiont in host, in Colon, Epithelial Cells, Cell Line, Tumor (PMID 28450277)
- NOD2 protein inhibits the reaction [2,4-Dinitrophenol results in increased transepithelial migration of symbiont in host], in Colon, Epithelial Cells, Cell Line, Tumor (PMID 28450277)
- 2,4-Dinitrophenol results in increased transepithelial transport, in Colon, Epithelial Cells, Cell Line, Tumor (PMID 28450277)
- [2,4-Dinitrophenol results in increased transepithelial transport] which results in increased transport of fluorescein isothiocyanate dextran, in Colon, Epithelial Cells, Cell Line, Tumor (PMID 28450277)
